Organism: Lactobacillaceae
Source: RegPrecise 3
Regulator type: Transcription factor
Regulation mode: repressor
Genomes: Leuconostoc mesenteroides subsp. mesenteroides ATCC 8293 (13 genes); Oenococcus oeni PSU-1 (7 genes); Lactobacillus plantarum WCFS1 (17 genes); Lactobacillus johnsonii NCC 533 (8 genes); Lactobacillus acidophilus NCFM (19 genes); Pediococcus pentosaceus ATCC 25745 (17 genes); Lactobacillus sakei subsp. sakei 23K (16 genes); Lactobacillus delbrueckii subsp. bulgaricus ATCC BAA-365 (13 genes); Lactobacillus casei ATCC 334 (15 genes); Lactobacillus fermentum IFO 3956 (16 genes); Lactobacillus salivarius subsp. salivarius UCC118 (14 genes); Lactobacillus brevis ATCC 367 (7 genes); Lactobacillus helveticus DPC 4571 (9 genes); Lactobacillus reuteri JCM 1112 (15 genes); Lactobacillus rhamnosus GG (16 genes)
Most common sites: AAACACGAACATT, AAATCCGAACATT, AAACACGAACAAT, AAACACGAACGAT, AAAATCGAACTAT, AAAAACGAACTTT

Regulated gene orthologs, most conserved first:
- purR (Purine metabolism transcriptional regulator PurR, PurR family): 13 of 15 genomes (lp_0466, LJ0207, LBA0218, PEPE_0292, LSA1651, LBUL_0302, LSEI_2587, LAF_0194, LSL_0315, LVIS_0474, lhv_0234, LAR_0210, LGG_02564)
- purE (Phosphoribosylaminoimidazole carboxylase catalytic subunit (EC 4.1.1.21)): 12 of 15 genomes (LEUM_0718, OEOE_1138, lp_2729, LBA1561, PEPE_1467, LSA0652, LSEI_1756, LAF_0118, LSL_0515, lhv_1534, LAR_0128, LGG_01814)
- purK (Phosphoribosylaminoimidazole carboxylase ATPase subunit (EC 4.1.1.21)): 12 of 15 genomes (LEUM_0719, OEOE_1137, lp_2728, LBA1560, PEPE_1466, LSA0653, LSEI_1755, LAF_0119, LSL_0516, lhv_1533, LAR_0129, LGG_01813)
- purC (Phosphoribosylaminoimidazole-succinocarboxamide synthase (EC 6.3.2.6)): 12 of 15 genomes (LEUM_0720, OEOE_1136, lp_2727, LBA1559, PEPE_1465, LSA0655, LBUL_1338, LSEI_1754, LAF_0124, LSL_0663, LAR_0131, LGG_01812)
- purS (Phosphoribosylformylglycinamidine synthase, PurS subunit (EC 6.3.5.3)): 12 of 15 genomes (LEUM_0721, OEOE_1135, lp_2726, LBA1558, PEPE_1464, LSA0656, LBUL_1337, LSEI_1753, LAF_0125, LSL_0664, LAR_0132, LGG_01811)
- purQ (Phosphoribosylformylglycinamidine synthase, glutamine amidotransferase subunit (EC 6.3.5.3)): 12 of 15 genomes (LEUM_0722, OEOE_1134, lp_2725, LBA1557, PEPE_1463, LSA0657, LBUL_1336, LSEI_1752, LAF_0126, LSL_0665, LAR_0133, LGG_01810)
- purL (Phosphoribosylformylglycinamidine synthase, synthetase subunit (EC 6.3.5.3)): 12 of 15 genomes (LEUM_0723, OEOE_1133, lp_2724, LBA1556, PEPE_1462, LSA0658, LBUL_1335, LSEI_1751, LAF_0127, LSL_0666, LAR_0134, LGG_01809)
- purF (Amidophosphoribosyltransferase (EC 2.4.2.14)): 11 of 15 genomes (LEUM_0724, lp_2723, LBA1555, PEPE_1461, LSA0659, LBUL_1334, LSEI_1750, LAF_0128, LSL_0667, LAR_0135, LGG_01808)
- purM (Phosphoribosylformylglycinamidine cyclo-ligase (EC 6.3.3.1)): 11 of 15 genomes (LEUM_0725, lp_2722, LBA1554, PEPE_1460, LSA0660, LBUL_1333, LSEI_1749, LAF_0129, LSL_0668, LAR_0136, LGG_01807)
- purN (Phosphoribosylglycinamide formyltransferase (EC 2.1.2.2)): 11 of 15 genomes (LEUM_0726, lp_2721, LBA1553, PEPE_1459, LSA0661, LBUL_1332, LSEI_1748, LAF_0130, LSL_0669, LAR_0137, LGG_01806)
- purH (IMP cyclohydrolase (EC 3.5.4.10) / Phosphoribosylaminoimidazolecarboxamide formyltransferase (EC 2.1.2.3)): 11 of 15 genomes (LEUM_0727, lp_2720, LBA1552, PEPE_1458, LSA0662, LBUL_1331, LSEI_1747, LAF_0131, LSL_0670, LAR_0138, LGG_01805)
- purD (Phosphoribosylamine--glycine ligase (EC 6.3.4.13)): 10 of 15 genomes (LEUM_0700, lp_2719, LBA1551, PEPE_1457, LSA0663, LBUL_1330, LSEI_1746, LSL_0671, LAR_0139, LGG_01803)
- guaC (GMP reductase (EC 1.7.1.7)): 10 of 15 genomes (OEOE_0535, lp_3271, LJ0441, LBA1893, PEPE_0595, LBUL_0246, LSEI_0911, LSL_1139, LVIS_0226, LGG_00874)
- glmU (N-acetylglucosamine-1-phosphate uridyltransferase (EC 2.7.7.23) / Glucosamine-1-phosphate N-acetyltransferase (EC 2.3.1.157)): 10 of 15 genomes (lp_0467, LJ0208, LBA0219, PEPE_0293, LSA1648, LBUL_0303, LAF_0195, LVIS_0475, lhv_0235, LAR_0211)
- purB (Adenylosuccinate lyase (EC 4.3.2.2)): 9 of 15 genomes (lp_3269, LJ0443, LBA1891, LSA0654, LAF_0120, LSL_0517, LVIS_0228, lhv_2029, LAR_0130)
- purA (Adenylosuccinate synthetase (EC 6.3.4.4)): 8 of 15 genomes (LEUM_1460, lp_3270, LJ0442, LBA1892, PEPE_1247, LAF_0044, LVIS_0227, lhv_2030)
- pbuO (Guanine/hypoxanthine permease): 8 of 15 genomes (LJ1829, LBA1956, PEPE_0381, LSA0087, LBUL_2021, LSEI_0151, lhv_2087, LGG_00168)
- pbuG (Guanine/hypoxanthine permease): 4 of 15 genomes (lp_0848, PEPE_0303, LAF_1806, LVIS_2274)
- prsA (Ribose-phosphate pyrophosphokinase (EC 2.7.6.1)): 4 of 15 genomes (LJ0209, LAF_0196, LVIS_0476, LAR_0212)
- fhs (Formate--tetrahydrofolate ligase (EC 6.3.4.3)): 3 of 15 genomes (LEUM_0701, LBA1562, lhv_1535)
- guaB (Inosine-5'-monophosphate dehydrogenase (EC 1.1.1.205)): 3 of 15 genomes (LSA0276, LSEI_0217, LGG_00249)
- LGG_02640 (Hypothetical protein): 1 of 15 genomes (LGG_01804)

Regulog: PurR - Lactobacillaceae
Biological process: Purine metabolism
Effector: 5-phosphoribosyl 1-pyrophosphate
Regulator family: PurR
